A human gene variant entry

[Variations]
  mutations; OmimVar: 615787

[Networks]
  Lysine degradation (nt06036)

[Diseases]
  2,4-Dienoyl-CoA reductase deficiency (H01929)

This variant is NADK2 deficiency.
KEGG variant 133686v1, Homo sapiens
Type: Loss of function
Gene: NADK2  NAD kinase 2, mitochondrial isoform 1

[References]
  Houten SM et al. Mitochondrial NADP(H) deficiency due to a mutation in NADK2 causes dienoyl-CoA reductase deficiency with hyperlysinemia. Hum Mol Genet 23:5009-16 (2014) PMID:24847004
